Reaction: 2-Dehydro-3-deoxy-L-galactonate <-> Pyruvate + L-Glyceraldehyde (SABIO-RK)

Trichoderma reesei: L-threo-3-deoxy-hexylosonate aldolase (EC 4.1.2.54), lga1 (A6Y9S5). Source: The missing link in the fungal D-galacturonate pathway: identification of the L-threo-3-deoxy-hexulosonate aldolase (PMID 17609199).
  - 2-Dehydro-3-deoxy-L-galactonate => L-Glyceraldehyde + Pyruvate; rate law Michaelis-Menten; recombinant; pH 7, 30 °C; concentration(unknown compound) 0.0011 mg/ml, kcat 11.3 s^-1, Km(2-Dehydro-3-deoxy-L-galactonate) 0.0035 M, Vmax 0.0003383 mol s^-1 g^-1, concentration(2-Dehydro-3-deoxy-L-galactonate) 2e-05 to 0.04 M
  - L-Glyceraldehyde + Pyruvate => 2-Dehydro-3-deoxy-L-galactonate; rate law Michaelis-Menten; recombinant; pH 7, 22 °C; Vmax 0.0001033 mol s^-1 g^-1, concentration(L-Glyceraldehyde) 0.024 M, Km(Pyruvate) 0.0005 M, concentration(Pyruvate) 0 to 0.005 M, concentration(unknown compound) 0.0011 mg/ml, kcat 3.6 s^-1
  - L-Glyceraldehyde + Pyruvate => 2-Dehydro-3-deoxy-L-galactonate; rate law Michaelis-Menten; recombinant; pH 7, 22 °C; concentration(unknown compound) 0.0011 mg/ml, Vmax 0.00011 mol s^-1 g^-1, concentration(L-Glyceraldehyde) 0 to 0.01 M, concentration(Pyruvate) 0.06 M, Km(L-Glyceraldehyde) 0.0012 M, kcat 3.6 s^-1